Regulon: yheJ regulon
Species: Bacillus subtilis subsp. subtilis str. 168
Database: Abasy Atlas
Regulator gene: BSU09700, regulator leader peptide

Repressed targets (3):
- yheH (BSU09720), multidrug resistance ABC transporter ATP-binding/permease protein YheH: weak evidence
- yheI (BSU09710), multidrug resistance ABC transporter ATP-binding/permease protein YheI: weak evidence
- yheJ (BSU09700), hypothetical protein: weak evidence
